iCBG21FR (BioModels MODEL2102050001): Reactions with no subsystem (part 5 of 5)
Organism: Corynebacterium glutamicum ATCC 13032
667 reactions and 241 genes.

- N Ribosylnicotinamide + ATP -> H+ + ADP + NMN in the cytosol. Ribosylnicotinamide kinase (EC 2.7.1.22), encoded by lcl_NC_006958_1_prot_WP_011013404_1_119.
- H2O + NMN -> Nicotinamide + H+ + Alpha-D-Ribose 5-phosphate in the cytosol. NMN nucleosidase (EC 3.2.2.14), no gene assigned.
- ATP [cytosol] + H2O [cytosol] + Salmochelin-S4-Fe-III [periplasm] -> Salmochelin-S4-Fe-III [cytosol] + Phosphate [cytosol] + H+ [cytosol] + ADP [cytosol]. Salmochelin S4 Fe III transport via ABC system periplasm, encoded by lcl_NC_006958_1_prot_WP_011013698_1_486 or (lcl_NC_006958_1_prot_WP_011013547_1_298 and lcl_NC_006958_1_prot_WP_011013699_1_487) or (lcl_NC_006958_1_prot_WP_011013698_1_486 and lcl_NC_006958_1_prot_WP_011013699_1_487 and lcl_NC_006958_1_prot_WP_011013700_1_488).
- 2 Salmochelin-S4-Fe-III + FADH2 -> FAD + 2 Fe2+ + 2 Salmochelin-S4 + 2 H+ in the cytosol. Salmochelin S4 Fe III reduction Fe III unloading, no gene assigned.
- Fe2+ [cytosol] + H+ [periplasm] + Potassium [periplasm] -> Fe2+ [periplasm] + Potassium [cytosol] + H+ [cytosol]. Iron(II) transport out via antiport (periplasm), no gene assigned.
- ATP [cytosol] + H2O [cytosol] + Fe2+ [periplasm] -> Phosphate [cytosol] + Fe2+ [cytosol] + H+ [cytosol] + ADP [cytosol]. Iron (II) transport via ABC system (periplasm), encoded by lcl_NC_006958_1_prot_WP_003856101_1_1500 or lcl_NC_006958_1_prot_WP_011015064_1_2240.
- GTP [cytosol] + H2O [cytosol] + Fe2+ [periplasm] -> Fe2+ [cytosol] + Phosphate [cytosol] + GDP [cytosol] + H+ [cytosol]. Iron (II) transport via ABC system (GTP) (periplasm), encoded by lcl_NC_006958_1_prot_WP_011015011_1_2169.
- Fe2+ [periplasm] -> Fe2+ [cytosol]. Iron (+2) transport in via permease (no H+), encoded by lcl_NC_006958_1_prot_WP_011014363_1_1394.
- 4 H+ + 4 Fe2+ + O2 -> 2 H2O + 4 Fe3+ in the periplasm. Ferroxidase (EC 1.16.3.1), encoded by lcl_NC_006958_1_prot_WP_011013995_1_919.
- GTP [cytosol] + H2O [cytosol] + Fe3+ [periplasm] -> Fe3+ [cytosol] + Phosphate [cytosol] + GDP [cytosol] + H+ [cytosol]. Iron (III) transport via ABC system (GTP) (periplasm), encoded by lcl_NC_006958_1_prot_WP_011015011_1_2169.
- Potassium [cytosol] + H+ [periplasm] -> Potassium [periplasm] + H+ [cytosol]. Potassium transport out via proton antiport (periplasm), encoded by lcl_NC_006958_1_prot_WP_011014107_1_1049.
- H+ [periplasm] + Potassium [periplasm] -> H+ [cytosol] + Potassium [cytosol]. Potassium transport in via proton symport (periplasm), encoded by lcl_NC_006958_1_prot_WP_003863539_1_753 or lcl_NC_006958_1_prot_WP_011013837_1_689.
- Potassium [cytosol] + H+ [extracellular space] -> Potassium [extracellular space] + H+ [cytosol]. Potassium transport out via proton antiport, encoded by lcl_NC_006958_1_prot_WP_003853720_1_2605 or lcl_NC_006958_1_prot_WP_011015337_1_2604 or lcl_NC_006958_1_prot_WP_011265998_1_2606.
- Potassium [extracellular space] + H+ [extracellular space] + Cadmium [cytosol] -> H+ [cytosol] + Potassium [cytosol] + Cadmium [extracellular space]. Cadminum transport out via antiport, encoded by lcl_NC_006958_1_prot_WP_011014254_1_1243.
- Cadmium [extracellular space] <-> Cadmium [periplasm]. Cadmium (Cd+2) transport via diffusion (extracellular to periplasm), no gene assigned.
- Cadmium [periplasm] -> Cadmium [cytosol]. Cadmium (+2) transport in via permease (no H+), encoded by lcl_NC_006958_1_prot_WP_011014363_1_1394.
- ATP [cytosol] + H2O [cytosol] + Cadmium [cytosol] -> Cadmium [extracellular space] + H+ [cytosol] + ADP [cytosol] + Phosphate [cytosol]. Cadmium transport out via ABC system (EC 3.6.3.3, 3.6.3.46), encoded by lcl_NC_006958_1_prot_WP_011014176_1_1141 or lcl_NC_006958_1_prot_WP_011015537_1_2842.
- ATP [cytosol] + Cadmium [cytosol] + H2O [cytosol] -> Phosphate [cytosol] + H+ [cytosol] + ADP [cytosol] + Cadmium [periplasm]. Cadmium (Cd+2) ABC transporter (periplasm) (EC 3.6.3.3, 3.6.3.46), encoded by lcl_NC_006958_1_prot_WP_011015537_1_2842.
- Cadmium [cytosol] + H+ [periplasm] -> H+ [cytosol] + Cadmium [periplasm]. Cadmium (Cd+2) transport out via proton antiport (periplasm), encoded by lcl_NC_006958_1_prot_WP_011014254_1_1243.
- Potassium [extracellular space] + H+ [extracellular space] -> H+ [cytosol] + Potassium [cytosol]. Potassium reversible transport  via proton symport, encoded by lcl_NC_006958_1_prot_WP_011014413_1_1468.
- Potassium [extracellular space] + H+ [extracellular space] + Zinc [cytosol] -> Zinc [extracellular space] + H+ [cytosol] + Potassium [cytosol]. Zinc transport out via antiport, encoded by lcl_NC_006958_1_prot_WP_011014254_1_1243.
- ATP [cytosol] + Salmochelin-S4 [cytosol] + H2O [cytosol] -> Salmochelin-S4 [periplasm] + Phosphate [cytosol] + H+ [cytosol] + ADP [cytosol]. Salmochelin S4 transport via ABC system periplasm, encoded by lcl_NC_006958_1_prot_WP_011014139_1_1097.
- Salmochelin-S4 [periplasm] + H+ [periplasm] -> H+ [cytosol] + Salmochelin-S4 [extracellular space]. Salmochelin S4 transport secretion periplasm, no gene assigned.
- Sodium [extracellular space] + L-Serine [extracellular space] -> Sodium [cytosol] + L-Serine [cytosol]. L-serine via sodium symport, encoded by lcl_NC_006958_1_prot_WP_011015579_1_2896.
- Shikimate [extracellular space] + H+ [extracellular space] <-> Shikimate [cytosol] + H+ [cytosol]. SKMt2, encoded by lcl_NC_006958_1_prot_WP_011014385_1_1426.
- Shikimate [extracellular space] <-> Shikimate [periplasm]. Shikimate transport via diffusion (extracellular to periplasm), no gene assigned.
- H+ [periplasm] + Shikimate [periplasm] -> Shikimate [cytosol] + H+ [cytosol]. Shikimate transport in via proton symport (periplasm), encoded by lcl_NC_006958_1_prot_WP_011015489_1_2786.
- Sulfite [extracellular space] <-> Sulfite [periplasm]. Sulfite transport via diffusion (extracellular to periplasm), no gene assigned.
- Sulfate [extracellular space] + H+ [extracellular space] -> Sulfate [cytosol] + H+ [cytosol]. Sulfate transport in via proton symport, encoded by lcl_NC_006958_1_prot_WP_011265637_1_845 or lcl_NC_006958_1_prot_WP_011265747_1_1432.
- H+ [extracellular space] + Spermidine [cytosol] -> Spermidine [extracellular space] + H+ [cytosol]. SPMDt3, encoded by lcl_NC_006958_1_prot_WP_011014146_1_1104.
- Spermidine [extracellular space] <-> Spermidine [periplasm]. Spermidine transport via diffusion (extracellular to periplasm), no gene assigned.
- Sulfur [extracellular space] <-> Sulfur [cytosol]. Sulfur diffusion, spontaneous (no gene).
- ATP [cytosol] + Succinate [extracellular space] + H2O [cytosol] -> Phosphate [cytosol] + H+ [cytosol] + ADP [cytosol] + Succinate [cytosol]. Succinate transport via ABC system, encoded by lcl_NC_006958_1_prot_WP_011015053_1_2223.
- Sucrose [extracellular space] <-> Sucrose [periplasm]. Sucrose transport transport via diffusion (extracellular to periplasm), no gene assigned.
- Sulfoacetate [extracellular space] <-> Sulfoacetate [periplasm]. Sulfoaceate transport via diffusion (extracellular to periplasm), no gene assigned.
- Thiamine diphosphate + H2O -> H+ + Thiamin monophosphate + Phosphate in the cytosol. Thiamin pyrophosphatase (EC 3.6.1.-, 3.6.1.15), encoded by lcl_NC_006958_1_prot_WP_003855288_1_2949.
- DTDP-4-dehydro-6-deoxy-D-glucose -> DTDP-4-dehydro-6-deoxy-L-mannose in the cytosol. DTDP-4-dehydrorhamnose 3,5-epimerase (EC 5.1.3.13), no gene assigned.
- Tetrathionate [extracellular space] <-> Tetrathionate [periplasm]. Tetrathionate transport via diffusion extracellular to periplasm, no gene assigned.
- Tetrathionate [periplasm] + 2-Demethylmenaquinol 8 [cytosol] -> 2 H+ [periplasm] + 2 Thiosulfate [periplasm] + 2-Demethylmenaquinone 8 [cytosol]. Tetrathionate Dehydrogenase Demethylmenaquinol 8 periplasm, no gene assigned.
- S-Adenosyl-L-methionine + 2-Demethylmenaquinone 8 -> S-Adenosyl-L-homocysteine + H+ + Menaquinone 8 in the cytosol. S-adenosylmethione:2-demethylmenaquinone methyltransferase, encoded by lcl_NC_006958_1_prot_WP_011013978_1_898.
- 2-Demethylmenaquinone 8 [cytosol] + NADH [cytosol] + 3.8 H+ [cytosol] -> NAD+ [cytosol] + 2-Demethylmenaquinol 8 [cytosol] + 2.8 H+ [extracellular space]. NADH dehydrogenase (demethylmenaquinone-8 & 2.8 protons) (EC 1.6.5.3), encoded by lcl_NC_006958_1_prot_WP_011013521_1_267 and lcl_NC_006958_1_prot_WP_011015337_1_2604.
- Trimethylamine N-oxide [extracellular space] + 2-Demethylmenaquinol 8 [cytosol] + H+ [extracellular space] -> H2O [extracellular space] + Trimethylamine [extracellular space] + 2-Demethylmenaquinone 8 [cytosol]. Trimethylamine N-oxide reductase (demethylmenaquinol 8), no gene assigned.
- NADH + H+ + 2-Demethylmenaquinone 8 -> 2-Demethylmenaquinol 8 + NAD+ in the cytosol. NADH dehydrogenase (demethylmenaquinone-8 & 0 protons), encoded by lcl_NC_006958_1_prot_WP_011013521_1_267 and lcl_NC_006958_1_prot_WP_011015337_1_2604.
- Hydrogen peroxide + Reduced thioredoxin -> 2 H2O + Oxidized thioredoxin in the cytosol. Hydrogen peroxide reductase (thioredoxin) (EC 1.11.1.15, 1.11.1.16), encoded by lcl_NC_006958_1_prot_WP_011015164_1_2368 or (lcl_NC_006958_1_prot_WP_003861174_1_2844 and lcl_NC_006958_1_prot_WP_011015164_1_2368).
- ATP [cytosol] + H2O [cytosol] + Thiamin [extracellular space] -> Phosphate [cytosol] + Thiamin [cytosol] + H+ [cytosol] + ADP [cytosol]. Thiamine transport via ABC system, encoded by lcl_NC_006958_1_prot_WP_011265910_1_2133.
- Thiamin + H2O -> 4-Amino-5-hydroxymethyl-2-methylpyrimidine + H+ + 4-Methyl-5-(2-hydroxyethyl)-thiazole in the cytosol. Thiaminase (EC 3.5.99.2), no gene assigned.
- L-Threonine [extracellular space] + H+ [extracellular space] <-> L-Threonine [cytosol] + H+ [cytosol]. L threonine reversible transport via proton symport, encoded by lcl_NC_006958_1_prot_WP_003853939_1_2501.
- L-Threonine [cytosol] + H+ [periplasm] -> L-Threonine [periplasm] + H+ [cytosol]. L-threonine efflux transport via proton antiport (periplasm), encoded by lcl_NC_006958_1_prot_WP_011013426_1_145 or lcl_NC_006958_1_prot_WP_011013759_1_586 or lcl_NC_006958_1_prot_WP_011015055_1_2227.
- Sodium [periplasm] + L-Threonine [periplasm] -> L-Threonine [cytosol] + Sodium [cytosol]. L-threonine  via sodium symport (periplasm), encoded by lcl_NC_006958_1_prot_WP_011015579_1_2896.
- L-Threonine [extracellular space] + Sodium [extracellular space] -> L-Threonine [cytosol] + Sodium [cytosol]. L-threonine  via sodium symport, encoded by lcl_NC_006958_1_prot_WP_011015579_1_2896.
- Tetradecanoate (n-C14:0) [extracellular space] -> Tetradecanoate (n-C14:0) [periplasm]. Tetradecanoate transport via facilitated irreversible diffusion (extracellular to periplasm), no gene assigned.
- Tetradecenoate (n-C14:1) [extracellular space] -> Tetradecenoate (n-C14:1) [periplasm]. Tetradecenoate transport via facilitated irreversible diffusion (extracellular to periplasm), no gene assigned.
- ATP [cytosol] + H+ [periplasm] + CoA [cytosol] + Tetradecenoate (n-C14:1) [periplasm] -> AMP [cytosol] + H+ [cytosol] + Tetradecenoyl-CoA (n-C14:1CoA) [cytosol] + Diphosphate [cytosol]. Fatty-acid-CoA ligase (tetradecenoate transport via vectoral Co-A coupling), encoded by lcl_NC_006958_1_prot_WP_011013532_1_281 or lcl_NC_006958_1_prot_WP_011265702_1_1162.
- H2O + Tetradecenoyl-CoA (n-C14:1CoA) -> H+ + Tetradecenoate (n-C14:1) + CoA in the cytosol. Fatty-acid-CoA thioesterase (tetradecenoate), no gene assigned.
- 2-Acyl-sn-glycero-3-phosphoethanolamine (n-C14:1) + ATP + Tetradecenoate (n-C14:1) -> AMP + Diphosphate + Phosphatidylethanolamine (ditetradec-7-enoyl, n-C14:1) in the cytosol. 2-acyl-glycerophospho-ethanolamine acyltransferase (n-C14:1), no gene assigned.
- ATP [cytosol] + H2O [cytosol] + Phosphatidylethanolamine (ditetradec-7-enoyl, n-C14:1) [cytosol] -> Phosphatidylethanolamine (ditetradec-7-enoyl, n-C14:1) [periplasm] + Phosphate [cytosol] + H+ [cytosol] + ADP [cytosol]. Phosphatidylethanolamine transport via ABC system (n-C14:1, periplasm), encoded by lcl_NC_006958_1_prot_WP_011014011_1_937 or lcl_NC_006958_1_prot_WP_011014362_1_1393 or lcl_NC_006958_1_prot_WP_011015020_1_2182.
- H2O + Phosphatidylethanolamine (ditetradec-7-enoyl, n-C14:1) -> Tetradecenoate (n-C14:1) + H+ + 2-Acyl-sn-glycero-3-phosphoethanolamine (n-C14:1) in the periplasm. Phospholipase A1 (phosphatidylethanolamine, n-C14:1) (periplasm), no gene assigned.
- 2-Acyl-sn-glycero-3-phosphoethanolamine (n-C14:1) [periplasm] -> 2-Acyl-sn-glycero-3-phosphoethanolamine (n-C14:1) [cytosol]. 2-Acyl-sn-glycero-3-phosphoethanolamine (n-C14:1) transporter via facilitated diffusion (periplasm), no gene assigned.
- 2-Acyl-sn-glycero-3-phosphoglycerol (n-C14:1) + Tetradecenoate (n-C14:1) + ATP -> Phosphatidylglycerol (ditetradec-7-enoyl, n-C14:1) + AMP + Diphosphate in the cytosol. 2-acyl-glycerophospho-glycerol acyltransferase (n-C14:1), no gene assigned.
- Phosphatidylglycerol (ditetradec-7-enoyl, n-C14:1) [cytosol] + H2O [cytosol] + ATP [cytosol] -> H+ [cytosol] + ADP [cytosol] + Phosphate [cytosol] + Phosphatidylglycerol (ditetradec-7-enoyl, n-C14:1) [periplasm]. Phosphatidylglycerol transport via ABC system (n-C14:1, periplasm), encoded by lcl_NC_006958_1_prot_WP_011014011_1_937 or lcl_NC_006958_1_prot_WP_011014362_1_1393 or lcl_NC_006958_1_prot_WP_011015020_1_2182.
- H2O + Phosphatidylglycerol (ditetradec-7-enoyl, n-C14:1) -> H+ + 2-Acyl-sn-glycero-3-phosphoglycerol (n-C14:1) + Tetradecenoate (n-C14:1) in the periplasm. Phospholipase A1 (phosphatidylglycerol, n-C14:1) (periplasm), no gene assigned.
- 2-Acyl-sn-glycero-3-phosphoglycerol (n-C14:1) [periplasm] -> 2-Acyl-sn-glycero-3-phosphoglycerol (n-C14:1) [cytosol]. 2-Acyl-sn-glycero-3-phosphoglycerol (n-C14:1) transporter via facilitated diffusion (periplasm), no gene assigned.
- H+ [periplasm] + L-Tyrosine [periplasm] <-> L-Tyrosine [cytosol] + H+ [cytosol]. L-tyrosine reversible transport via proton symport (periplasm), encoded by lcl_NC_006958_1_prot_WP_011013684_1_469.
- UMP [extracellular space] <-> UMP [periplasm]. UMP transport via diffusion (extracellular to periplasm), no gene assigned.
- Uracil [extracellular space] + H+ [extracellular space] -> Uracil [cytosol] + H+ [cytosol]. Uracil transport in via proton symport, encoded by lcl_NC_006958_1_prot_WP_011014768_1_1838.
- Urate [extracellular space] + H+ [extracellular space] <-> Urate [cytosol] + H+ [cytosol]. Urate permease, encoded by lcl_NC_006958_1_prot_WP_011015065_1_2241.
- Uracil [extracellular space] <-> Uracil [periplasm]. Uracil transport via diffusion (extracellular to periplasm), no gene assigned.
- Uracil [periplasm] + H+ [periplasm] -> Uracil [cytosol] + H+ [cytosol]. Uracil transport in via proton symport (periplasm), encoded by lcl_NC_006958_1_prot_WP_011014768_1_1838.
- Urea [extracellular space] <-> Urea [periplasm]. Urea transport via diffusion (extracellular to periplasm), no gene assigned.
- Uridine [extracellular space] <-> Uridine [periplasm]. Uridine transport via diffusion (extracellular to periplasm), no gene assigned.
- H+ [extracellular space] + L-Valine [extracellular space] <-> L-Valine [cytosol] + H+ [cytosol]. L valine reversible transport via proton symport, encoded by lcl_NC_006958_1_prot_WP_011015030_1_2193 or lcl_NC_006958_1_prot_WP_011015619_1_2945.
- H+ [periplasm] + L-Valine [periplasm] <-> H+ [cytosol] + L-Valine [cytosol]. L-valine reversible transport via proton symport (periplasm), no gene assigned.
- Vanillin [extracellular space] <-> Vanillin [periplasm]. Vanillin transport via diffusion  extracellular to periplasm, no gene assigned.
- Vanillin [periplasm] + H+ [periplasm] <-> H+ [cytosol] + Vanillin [cytosol]. Vanillinproton symport transport, encoded by lcl_NC_006958_1_prot_WP_011015083_1_2268.
- Vanillate [extracellular space] <-> Vanillate [periplasm]. Vanillate transport via diffusion  extracellular to periplasm, no gene assigned.
- H+ [periplasm] + Vanillate [periplasm] <-> H+ [cytosol] + Vanillate [cytosol]. Vanillateproton symport transport, encoded by lcl_NC_006958_1_prot_WP_011015083_1_2268.
- NADH + Vanillate + H+ + O2 -> 3,4-Dihydroxybenzoate + NAD+ + H2O + Formaldehyde in the cytosol. Vanillateoxygen oxidoreductase  demethylating (EC 1.14.13.82), encoded by lcl_NC_006958_1_prot_WP_003859269_1_2267 and lcl_NC_006958_1_prot_WP_011015082_1_2266.
- H+ [extracellular space] + Xanthine [extracellular space] -> H+ [cytosol] + Xanthine [cytosol]. Xanthine transport in via proton symport, encoded by lcl_NC_006958_1_prot_WP_011015065_1_2241.
- D-Xylose <-> D-Xylulose in the cytosol. Xylose isomerase (EC 5.3.1.5), no gene assigned.
- ATP + H2O -> H+ + ADP + Phosphate in the cytosol. ATP maintenance requirement (EC 3.6.4.13, 3.6.3.44, 3.6.4.12, 3.6.3.43, 3.6.4.11, 3.6.3.42, 3.6.4.10, 3.6.3.49, 3.6.3.48, 3.6.3.47, 3.6.3.46, 3.6.3.52, 3.6.3.51, 3.6.3.50, 3.6.3.12, 3.6.4.1, 3.6.3.11, 3.6.4.2, 3.6.3.10, 3.6.3.54, 3.6.4.3, 3.6.3.53, 3.6.4.4, 3.6.3.16, 3.6.4.5, 3.6.3.15, 3.6.4.6, 3.6.3.14, 3.6.4.7, 3.6.4.8, 3.6.4.9, 3.6.3.19, 3.6.3.18, 3.6.3.17, 3.6.3.23, 3.6.3.22, 3.6.3.21, 3.6.3.20, 3.6.3.27, 3.6.3.26, 3.6.3.25, 3.6.3.24, 3.6.3.29, 3.6.3.28, 3.6.3.30, 3.6.3.2, 3.6.3.34, 3.6.1.5, 3.6.3.3, 3.6.3.33, 3.6.3.32, 3.6.3.4, 3.6.3.31, 3.6.3.5, 3.6.1.8, 3.6.3.38, 3.6.3.6, 3.6.3.37, 3.6.3.7, 3.6.3.36, 3.6.3.8, 3.6.3.35, 3.6.3.9, 3.6.1.15, 3.6.3.39, 3.6.3.41, 3.6.3.40, 3.6.1.3, 3.6.3.1), spontaneous (no gene).
- Farnesyl diphosphate + H2O + Protoheme -> Diphosphate + Heme O in the cytosol. Heme O synthase (EC 2.5.1.-), no gene assigned.
- H+ + NADPH + 2,3-Dihydrodipicolinate -> NADP+ + 2,3,4,5-Tetrahydrodipicolinate in the cytosol. 6,7-dihydropteridine reductase (EC 1.5.1.34), no gene assigned.
- N-(5-Phospho-D-ribosyl)anthranilate -> 1-(2-Carboxyphenylamino)-1-deoxy-D-ribulose 5-phosphate in the cytosol. PRAIc, no gene assigned.
- Biotin [extracellular space] -> Biotin [cytosol]. BTNt2, encoded by WP_011014784.1.
- Acetate [extracellular space] + Sodium [extracellular space] -> Acetate [cytosol] + Sodium [cytosol]. ACt2, encoded by WP_011013917.1.
- L-Asparagine [extracellular space] + H+ [extracellular space] -> L-Asparagine [cytosol] + H+ [cytosol]. ASNt2, encoded by WP_011014160.1 or WP_011013684.1.
- L-Cysteine [extracellular space] + H+ [extracellular space] -> L-Cysteine [cytosol] + H+ [cytosol]. CYSt2, encoded by WP_011014160.1 or WP_011013684.1.
- Formate [extracellular space] -> Formate [cytosol]. Formate transport via diffusion, encoded by WP_006285466.1.
- D-Galactose [extracellular space] + ATP [cytosol] + H2O [cytosol] -> D-Galactose [cytosol] + ADP [cytosol] + H+ [cytosol] + Phosphate [cytosol]. D-galactose transport via ABC system (EC 3.6.3.17), encoded by WP_011015140.1 or WP_011014327.1 or WP_003856994.1.
- D-Galactose [extracellular space] -> D-Galactose [cytosol]. Galactose transport (uniport), encoded by WP_003859486.
- L-Homoserine [extracellular space] + H+ [extracellular space] -> L-Homoserine [cytosol] + H+ [cytosol]. HOMt2, encoded by WP_011014160.1 or WP_011013684.1.
- Nitrite [extracellular space] -> Nitrite [cytosol]. NO2t, encoded by WP_011265677.1 or WP_011265747.1 or WP_011265637.1.
- Nitrite [extracellular space] + H+ [extracellular space] -> Nitrite [cytosol] + H+ [cytosol]. Nitrite transport in via proton symport, reversible, encoded by WP_011014860.1 or WP_011015401.1 or WP_011265565.1 or WP_003857192.1 or WP_011014278.1.
- L-Phenylalanine [extracellular space] + H+ [extracellular space] -> L-Phenylalanine [cytosol] + H+ [cytosol]. PHEt2, encoded by WP_011013684.1.
- L-Phenylalanine [extracellular space] -> L-Phenylalanine [cytosol]. L-phenylalanine transport via diffusion (extracellular to cytosol), encoded by WP_011014125.1.
- L-Tryptophan [extracellular space] + H+ [extracellular space] -> L-Tryptophan [cytosol] + H+ [cytosol]. L tryptophan reversible transport via proton symport, encoded by WP_011013684.1.
- UDP-D-glucuronate + L-Tryptophan <-> UDP + Tryptophanyl-beta-D-glucuronide in the cytosol. Glucuronosyltransferase (tryptophanyl), no gene assigned.
- H2O + Tryptophanyl-beta-D-glucuronide -> D-Glucuronate + L-Tryptophan + H+ in the cytosol. Beta-glucuronidase (tryptophanyl), no gene assigned.
- L-Tryptophan [extracellular space] -> L-Tryptophan [cytosol]. L-tryptophan transport, encoded by WP_011014125.1.
- L-Tyrosine [extracellular space] + H+ [extracellular space] -> L-Tyrosine [cytosol] + H+ [cytosol]. L tyrosine reversible transport via proton symport, encoded by WP_011013684.1.
- L-Tyrosine [extracellular space] -> L-Tyrosine [cytosol]. L-tyrosine transport, encoded by WP_011014125.1.
- 2 Hydrogen peroxide -> 2 H2O + O2 in the cytosol. Catalase (EC 1.11.1.21, 1.11.1.6), encoded by WP_011013509.1.
- Pyruvate [extracellular space] -> Pyruvate [cytosol]. Pyruvate exchange  diffusion, encoded by WP_011014733.1.
- 3,4-Dihydroxybenzoate [extracellular space] -> 3,4-Dihydroxybenzoate [cytosol]. Transport reaction for 34dhbz, no gene assigned.
- NADH + Crotonoyl-CoA + H+ -> Butanoyl-CoA + NAD+ in the cytosol. Acyl-CoA dehydrogenase (butanoyl-CoA) (EC 1.3.99.2, 1.3.1.44, 1.3.1.9), encoded by lcl_NC_006958_1_prot_WP_011014050_1_985.
- Butanoyl-CoA + FAD <-> FADH2 + Crotonoyl-CoA in the cytosol. Acyl-CoA dehydrogenase (butanoyl-CoA) (EC 1.3.99.-, 1.3.99.3, 1.3.8.7, 1.3.3.6, 1.3.8.1), no gene assigned.
- ATP [cytosol] + H2O [cytosol] + R Acetoin [extracellular space] -> R Acetoin [cytosol] + Phosphate [cytosol] + H+ [cytosol] + ADP [cytosol]. Acetoin transport via ABC system, encoded by lcl_NC_006958_1_prot_WP_003855103_1_2863 and lcl_NC_006958_1_prot_WP_004567959_1_2906 and lcl_NC_006958_1_prot_WP_011013632_1_396.
- R Acetoin [cytosol] + H2O [cytosol] + ATP [cytosol] -> H+ [cytosol] + R Acetoin [extracellular space] + ADP [cytosol] + Phosphate [cytosol]. Acetoin efflux  via ABC system, encoded by lcl_NC_006958_1_prot_WP_003855103_1_2863 and lcl_NC_006958_1_prot_WP_004567959_1_2906 and lcl_NC_006958_1_prot_WP_011013632_1_396.
- H2O [cytosol] + Calcium [cytosol] + ATP [cytosol] -> Calcium [extracellular space] + H+ [cytosol] + ADP [cytosol] + Phosphate [cytosol]. Calcium efflux  via ABC system (EC 3.6.3.8, 3.6.3.-), encoded by lcl_NC_006958_1_prot_WP_011014439_1_1506.
- Calcium [extracellular space] + Citrate [extracellular space] + H+ [extracellular space] -> H+ [cytosol] + Calcium [cytosol] + Citrate [cytosol]. Citrate transport in via Ca complex, no gene assigned.
- H+ [periplasm] + Calcium [cytosol] -> Calcium [periplasm] + H+ [cytosol]. Calcium (Ca+2) transport out via proton antiport (periplasm), encoded by lcl_NC_006958_1_prot_WP_011014107_1_1049.
- ATP [cytosol] + Calcium [periplasm] + H2O [cytosol] -> Phosphate [cytosol] + H+ [cytosol] + Calcium [cytosol] + ADP [cytosol]. Calcium transport via ABC system (periplasm) (EC 3.6.3.8, 3.6.3.-), encoded by lcl_NC_006958_1_prot_WP_011014439_1_1506.
- Calcium [cytosol] + H+ [extracellular space] <-> H+ [cytosol] + Calcium [extracellular space]. Calcium transport inout via proton antiporter, no gene assigned.
- Calcium [extracellular space] + H+ [cytosol] -> Calcium [cytosol] + H+ [extracellular space]. Ca2t2, encoded by WP_011014107.1.
- ATP [cytosol] + Co2+ [cytosol] + H2O [cytosol] -> Phosphate [cytosol] + Co2+ [periplasm] + H+ [cytosol] + ADP [cytosol]. Cobalt (Co+2) ABC transporter (periplasm), encoded by lcl_NC_006958_1_prot_WP_011015537_1_2842.
- Co2+ [periplasm] -> Co2+ [cytosol]. Cobalt transport in via permease (no H+), encoded by lcl_NC_006958_1_prot_WP_011014363_1_1394.
- H+ [periplasm] + Co2+ [cytosol] -> Co2+ [periplasm] + H+ [cytosol]. Cobalt (Co+2) transport out via proton antiport (periplasm), encoded by lcl_NC_006958_1_prot_WP_011014254_1_1243.
- Co2+ [cytosol] <-> Co2+ [extracellular space]. Cobalt (Co+2) transport via diffusion (extracellular to cytoplasm), encoded by lcl_NC_006958_1_prot_WP_011013358_1_62.
- ATP + Deoxyuridine -> DUMP + H+ + ADP in the cytosol. Deoxyuridine kinase (ATP:Deoxyuridine) (EC 2.7.1.145, 2.7.1.21), no gene assigned.
- DUMP + H2O -> Deoxyuridine + Phosphate in the cytosol. 5'-nucleotidase (dUMP) (EC 3.1.3.89, 3.1.3.5), encoded by lcl_NC_006958_1_prot_WP_011015485_1_2782.
- Melibiose + H2O -> D-Glucose + D-Galactose in the cytosol. A-galactosidase (melibiose) (EC 3.2.1.22), encoded by lcl_NC_006958_1_prot_WP_011013948_1_864.
- L-Idonate [cytosol] + H+ [cytosol] -> L-Idonate [extracellular space] + H+ [extracellular space]. L-idonate transport via proton symport, reversible (EC 3.6.3.-), encoded by lcl_NC_006958_1_prot_WP_011015481_1_2778.
- L-Idonate [extracellular space] <-> L-Idonate [periplasm]. L-idonate transport via diffusion (extracellular to periplasm), no gene assigned.
- H+ [periplasm] + L-Idonate [periplasm] <-> L-Idonate [cytosol] + H+ [cytosol]. L-idonate transport via proton symport, reversible (periplasm) (EC 3.6.3.-), encoded by lcl_NC_006958_1_prot_WP_011015481_1_2778.
- L-Lactate [cytosol] + H+ [extracellular space] -> H+ [cytosol] + L-Lactate [extracellular space]. L LACt3, encoded by lcl_NC_006958_1_prot_WP_011015561_1_2874.
- L-Lactate [extracellular space] -> L-Lactate [cytosol]. L-lactate transport via diffusion (extracellular to periplasm), encoded by WP_011014733.1.
- Melibiose [periplasm] + H+ [periplasm] -> Melibiose [cytosol] + H+ [cytosol]. Melibiose transport in via symport (periplasm), no gene assigned.
- H+ [periplasm] + Melibiose [cytosol] -> Melibiose [periplasm] + H+ [cytosol]. Melibiose transport in via antiport (periplasm), encoded by lcl_NC_006958_1_prot_WP_003854698_1_647.
- Mn2+ [cytosol] + H+ [periplasm] -> H+ [cytosol] + Mn2+ [periplasm]. Manganese (Mn+2) transport out via proton antiport (periplasm), encoded by lcl_NC_006958_1_prot_WP_011014254_1_1243.
- Mn2+ [periplasm] -> Mn2+ [cytosol]. Manganese transport in via permease (no H+), encoded by lcl_NC_006958_1_prot_WP_011014363_1_1394.
- ATP [cytosol] + H2O [cytosol] + Mn2+ [periplasm] -> Phosphate [cytosol] + Mn2+ [cytosol] + H+ [cytosol] + ADP [cytosol]. Manganese Mn2 transport via ABC system periplasm (EC 3.6.3.35), encoded by lcl_NC_006958_1_prot_WP_011013329_1_28 or (lcl_NC_006958_1_prot_WP_011013330_1_29 and lcl_NC_006958_1_prot_WP_011015133_1_2331).
- H+ [periplasm] + Mn2+ [periplasm] -> Mn2+ [cytosol] + H+ [cytosol]. Manganese (Mn+2) transport in via proton symport (periplasm), encoded by lcl_NC_006958_1_prot_WP_011013331_1_30.
- DTMP + H2O -> Thymidine + Phosphate in the cytosol. 5'-nucleotidase (dTMP) (EC 3.1.3.35, 3.1.3.89, 3.1.3.5), encoded by lcl_NC_006958_1_prot_WP_011015485_1_2782.
- ATP + Thymidine -> H+ + ADP + DTMP in the cytosol. Thymidine kinase (ATP:thymidine) (EC 2.7.1.145, 2.7.1.21), no gene assigned.
- ATP [cytosol] + Zinc [cytosol] + H2O [cytosol] -> Zinc [periplasm] + Phosphate [cytosol] + H+ [cytosol] + ADP [cytosol]. Zinc (Zn+2) ABC transporter, efflux (periplasm) (EC 3.6.3.5), encoded by lcl_NC_006958_1_prot_WP_011015535_1_2840 or lcl_NC_006958_1_prot_WP_011015537_1_2842.
- Zinc [periplasm] -> Zinc [cytosol]. Zinc transport in via permease (no H+), encoded by lcl_NC_006958_1_prot_WP_011014363_1_1394.
- Zinc [cytosol] + H+ [periplasm] -> H+ [cytosol] + Zinc [periplasm]. Zinc (Zn+2) transport out via proton antiport (periplasm), encoded by lcl_NC_006958_1_prot_WP_011014254_1_1243.
- ATP [cytosol] + H2O [cytosol] + Zinc [periplasm] -> Zinc [cytosol] + ADP [cytosol] + H+ [cytosol] + Phosphate [cytosol]. Zinc (Zn+2) transport via ABC system (periplasm) (EC 3.6.3.5), encoded by lcl_NC_006958_1_prot_WP_011013968_1_885 or lcl_NC_006958_1_prot_WP_011015261_1_2508 or (lcl_NC_006958_1_prot_WP_011013330_1_29 and lcl_NC_006958_1_prot_WP_011013331_1_30) or (lcl_NC_006958_1_prot_WP_011013330_1_29 and lcl_NC_006958_1_prot_WP_011015133_1_2331).